Target: SERBP1
Organism: Homo sapiens
Identifier: Q8NC51
Protein name: SERPINE1 mRNA-binding protein 1

Regulation collected from pathway and interaction resources:
FBXW7 (F-box/WD repeat-containing protein 7) inhibits SERBP1 [SPIKE; PMID 18541364]
INSIG1 (Insulin-induced gene 1 protein) inhibits SERBP1 [SPIKE; PMID 18786561]
Signalling regulators without a cited paper, each activates SERBP1: CAMKK1 [Wang]; NEK2 [PhosphoNetworks, Wang]
FOXP3 (Forkhead box protein P3) regulates transcription of SERBP1 [HTRIdb; PMID 20554955]
SOX17 (Transcription factor SOX-17) represses transcription of SERBP1 [ExTRI, NTNU.Curated, TRRUST, DoRothEA confidence D; PMID 24407731]
USF1 (Upstream stimulatory factor 1) induces transcription of SERBP1 [DoRothEA-A, HTRI, HTRIdb, TRRUST, DoRothEA confidence A; PMID 18234320]
hsa-miR-26a-5p targets the mRNA of SERBP1 [miRTarBase; PMID 17637574, 27449037]
hsa-miR-107 targets the mRNA of SERBP1 [miRecords; PMID 17637574]
Binding partners, no direction known: CHD3 [HINT, HPRD, Lit-BM-17, SPIKE; PMID 12505151, 16169070, 17145710]; FXYD3 [HPRD, SPIKE; PMID 16169070, 17145710]; UBA2 [BioGRID, HPRD; PMID 16679534]; VIM [HPRD, SPIKE; PMID 16169070, 17145710]

Intercellular roles and location: intracellular
NetPath pathways: Thymic stromal lymphopoietin (TSLP)